Guanylate binding proteins
Organism: Homo sapiens
Source: HGNC, mainclass

Members (7):
1. GBP1, GBP2, GBP3, GBP4, GBP5, GBP6, GBP7